Proposed pathway of PUFA synthesis in diatoms
Biochemical and Genetic Engineering of Diatoms for Polyunsaturated Fatty Acid Biosynthesis. Hong-Ye Li, et al. Mar Drugs. 2014 Jan;12(1):153-166. PMC3917266, F1
